T-box(Ser) regulon
Lactobacillus delbrueckii subsp. bulgaricus ATCC BAA-365, RegPrecise 3

Biological process: Amino acid metabolism
Effector: Ser-tRNA
Regulator family: RF00230
Regulog: T-box(Ser) - Lactobacillaceae
Regulator type: RNA regulatory element
Size: 1 genes in 1 operons
Method: comparative genomics reconstruction; positions are relative to the first gene's start codon

Regulated operons:
- serS. Element: GCGAATAGCATAGAA... at -251 (score 68.8). Genes: serS (LBUL_1748): Seryl-tRNA synthetase (EC 6.1.1.11).
